Pathway: Secondary metabolite biosynthesis
Organism: Monascus purpureus (Red mold) (Monascus anka)

Class: Secondary metabolite biosynthesis

Member: Non-reducing polyketide synthase pksPT, gene pksPT, UniProt A0A507QXI8, EC 2.3.1.-
  Cofactors: pantetheine 4'-phosphate
  Function: Non-reducing polyketide synthase; part of the gene cluster that mediates the biosynthesis of azaphilone pigments (MonAzPs), a complex mixture of compounds with a common azaphilone skeleton very widely used as food colorants (PubMed:41961403). PksPT catalyzes the first step of MonAzPs biosynthesis and forms the hexaketide precursor from successive condensations of five malonyl-CoA units, with a simple acetyl-CoA starter unit. The starter acyl transferase (SAT) domain of pigA selects an acetyl-CoA starter unit, and the ketoacyl synthase (KS)-acyl transferase (AT)-acyl carrier protein (ACP) domains extend this starter unit five times with malonyl-CoA in five successive decarboxylative Claisen condensation cycles. The methyltransferase (MT) domain conducts a single C-methylation at C-4, most likely at the pentaketide stage. The reactive hexaketide chain then undergoes a product template (PT) domain-mediated C-2 to C-7 aldol cyclization to afford the first aromatic ring, followed by reductive release of the first pathway intermediate by the NADPH-dependent reductive release (R) domain. The role of esterase pigG is not clear, but it may play at most a supplementary role in the formation of the benzaldehyde produced by the pigA nrPKS. This very reactive benzaldehyde is intercepted by the pigC ketoreductase that to provide the first stable enzyme-free MonAzPs intermediate, 6-(4-hydroxy-2-oxopentyl)-3-methyl-2,4-dioxocyclohexane carbaldehyde, also known as M7PKS-1. The FAD-dependent monooxygenase pigN hydroxylates M7PKS-1 at C-4, which triggers the formation of the pyran ring. PigJ, pigK and pigD are involved in the acetylation of the pyran ring. PigJ and pigK form the two subunits of a dedicated fungal FAS that produces the side chain fatty acyl moiety of MonAzPs and pigD transfers the fatty acyl chain to the C-4 alcohol. PigM and pigO are involved in the elimination of the omega-1 alcohol. PigM acts as an O-acetyltransferase that synthesizes the putative O-11 acetyl intermediate whereas pigO eliminates acetic acid to yield an intermediate with a C10(11) double bond. The dehydration of the C-11 alcohol followed by the reduction of the C6(7) double bond by the NAD(P)H-dependent oxidoreductase pigE increases the electrophilicity of the C-5 ketone of the resulting acyl benzopyran. This in turn sets up the C-5 ketone for an intramolecular Knoevenagel aldol condensation with the C-20 enol of the side chain. This condensation affords the characteristic linear tricyclic carbon skeletons of the yellow pigments that serve as the common precursors for the classical yellow pigments monascin and ankaflavin, orange pigments rubopunctatin and monascorubrin, and red pigments ribropunctamine and monascorubramine. The FAD-dependent oxidoreductase pigF is especially involved in the biosynthesis of orange and red pigments via desaturation of C6(7) (By similarity).
  Evidence for the pathway: experimental (PMID:41961403)
